Pathway: hydrogen sulfide biosynthesis
Organism: Escherichia fergusonii (strain ATCC 35469 / DSM 13698 / CCUG 18766 / IAM 14443 / JCM 21226 / LMG 7866 / NBRC 102419 / NCTC 12128 / CDC 0568-73)

Class: Sulfur metabolism

Sub-pathway: sulfite from sulfate
Step 1 of 3: Sulfate adenylyltransferase subunit 2, gene cysD (EFER_0315), UniProt B7LWK3, EC 2.7.7.4
  sulfate + ATP + H(+) = adenosine 5'-phosphosulfate + diphosphate [RHEA:18133]
  Evidence for the pathway: by sequence model
Step 1 of 3: Sulfate adenylyltransferase subunit 1, gene cysN (EFER_0316), UniProt B7LWK4, EC 2.7.7.4
  sulfate + ATP + H(+) = adenosine 5'-phosphosulfate + diphosphate [RHEA:18133]
  Evidence for the pathway: by sequence model
Step 2 of 3: Adenylyl-sulfate kinase, gene cysC (EFER_0317), UniProt B7LWK5, EC 2.7.1.25
  adenosine 5'-phosphosulfate + ATP = 3'-phosphoadenylyl sulfate + ADP + H(+) [RHEA:24152]
  Function: Catalyzes the synthesis of activated sulfate.
  Evidence for the pathway: by sequence model
Step 3 of 3: Phosphoadenosine 5'-phosphosulfate reductase, gene cysH (EFER_0300), UniProt B7LWP0, EC 1.8.4.8
  [thioredoxin]-disulfide + sulfite + adenosine 3',5'-bisphosphate + 2 H(+) = [thioredoxin]-dithiol + 3'-phosphoadenylyl sulfate [RHEA:11724]
  Location: Cytoplasm
  Evidence for the pathway: by sequence model

Sub-pathway: hydrogen sulfide from sulfite (NADPH route)
Step 1 of 1: Sulfite reductase [NADPH] hemoprotein beta-component, gene cysI (EFER_0299), UniProt B7LWN9, EC 1.8.1.2
  hydrogen sulfide + 3 NADP(+) + 3 H2O = sulfite + 3 NADPH + 4 H(+) [RHEA:13801]
  Cofactors: siroheme, [4Fe-4S] cluster
  Evidence for the pathway: by sequence model
